nisin A biosynthetic gene cluster from Lactococcus lactis subsp. lactis (MIBiG BGC0000535)

Organism: Lactococcus lactis subsp. lactis (NCBI taxon 1360)
Biosynthetic class: ribosomal, RiPP (RiPP type Lanthipeptide; peptidases nisP; precursor peptide nisA, core ITSISLCTPGCKTGALMGCNMKTATCHCSIHVSK; thioether crosslink between residues 3 and 7; thioether crosslink between residues 13 and 19; thioether crosslink between residues 23 and 26; thioether crosslink between residues 8 and 11; thioether crosslink between residues 25 and 28)
Locus: HM219853.1. Evidence linking the locus to the compound: Gene expression correlated with compound production
Annotation: completeness complete, quality questionable.

Compounds
- nisin A: C143H230N42O37S7, 3351.5452 Da; SMILES CCC(C)C1C(=O)NC(=C)C(=O)NC(C(=O)NC(CSCC(C(=O)N1)NC(=O)/C(=C/C)/NC(=O)C(C(C)CC)N)C(=O)NC2C(SCC(NC(=O)CNC(=O)C3CCCN3C2=O)C(=O)NC(CCCCN)C(=O)NC4C(SCC(NC(=O)CNC(=O)C(NC(=O)C(NC(=O)C(NC(=O)CNC4=O)C)CC(C)C)CCSC)C(=O)NC(CC(=O)N)C(=O)NC(CCSC)C(=O)NC(CCCCN)C(=O)NC5C(SCC6C(=O)NC(C(=O)NC(CSC(C(C(=O)N6)NC(=O)C(NC5=O)C)C)C(=O)NC(CO)C(=O)NC(C(C)CC)C(=O)NC(CC7=CNC=N7)C(=O)NC(C(C)C)C(=O)NC(=C)C(=O)NC(CCCCN)C(=O)O)CC8=CNC=N8)C)C)C)CC(C)C; bioactivity: antibacterial, signalling; database ids pubchem:16130280

Genes, in cluster order
- nisA (ADJ56352.1; 57 aa, + strand): NisA. role: precursor biosynthesis (shown by knock-out; activity assay); domains TIGR03731, mature_a
- nisB (ADJ56353.1; 993 aa, + strand): NisB. role: tailoring (shown by knock-out; activity assay); domains Lant_dehydr_N, Lanthipeptide_LanB_RRE, Lant_dehydr_C
- nisT (ADJ56354.1; 600 aa, + strand): NisT. role: transport (shown by knock-out; activity assay)
- nisC (ADJ56355.1; 414 aa, + strand): NisC. role: tailoring (shown by knock-out; activity assay); domains LANC_like
- nisI (ADJ56356.1; 245 aa, + strand): NisI. role: resistance/immunity (shown by knock-out; activity assay)
- nisP (ADJ56357.1; 682 aa, + strand): NisP. predicted role: biosynthetic, additional; domains Peptidase_S8
- nisR (ADJ56358.1; 228 aa, + strand): NisR. role: regulation (shown by knock-out; activity assay)
- nisK (ADJ56359.1; 447 aa, + strand): NisK. role: regulation (shown by knock-out; activity assay)
- nisF (ADJ56360.1; 225 aa, + strand): NisF. role: resistance/immunity (shown by knock-out; activity assay)
- nisE (ADJ56361.1; 242 aa, + strand): NisE. role: resistance/immunity (shown by knock-out; activity assay)
- nisG (ADJ56362.1; 214 aa, + strand): NisG. role: resistance/immunity (shown by knock-out; activity assay)

References: PMID 21183019